Reaction: (6Z,9Z,12Z,15Z,18Z,21Z)-tetracosahexaenoyl-CoA + diphosphate + AMP = Tetracosahexaenoic acid, n-3 + ATP + CoA
Mass and charge balanced.

The same reaction in each source database:
- BiGG: AMP C10H12N5O7P + Diphosphate + Tetracosahexaenoyl coenzyme A = ATP C10H12N5O13P3 + Coenzyme A + Tetracosahexaenoic acid, n-3
- BiGG: AMP C10H12N5O7P + Diphosphate + Tetracosahexaenoyl coenzyme A = Coenzyme A + ATP C10H12N5O13P3 + Tetracosahexaenoic acid, n-3

Names: Fatty-acid--CoA ligase; Long-Chain-Fatty-Acid- Coenzyme A Ligase

Source identifiers: BiGG FACOAL246_1, BiGG RE3146R
MetaNetX MNXR99197
